Decreased, GnRH pulsatility/release leads to Decreased, Gonadotropins
Key event relationship 3832, AOP-Wiki
Upstream event: Decreased, GnRH pulsatility/release
Downstream event: Decreased, Gonadotropins

Taxa (evidence): mammals (high)
Life stages: Adult, reproductively mature (moderate), Juvenile (moderate)
Sex: Unspecific (high)

Part of:
- Activation, estrogen receptor alpha leads to prolonged estrus cycle via decreased kisspeptin release (AOP 609)

Description:
Gonadotropin-releasing hormone (GnRH) is produced by the hypothalamus. Gonadotropin-releasing hormone is a peptide hormone composed of 10 amino acids (Hassanein et al. 2024). Increases in GnRH stimulate increased production of gonadotropins, with Luteinizing hormone (LH) and Follicle-stimulating hormone (FSH). GnRH activation of gonadotropin production is triggering via a G-protein, phospholipase C activation, and mitogen-activated protein kinase (MAPK) pathway activation (Hassanein et al. 2024). LH and FSH are important hormones in the hypothalamus- pituitary-gonadal (HPG) axis. Decreased GnRH release leads to decreased production of gonadotropins.
Gonadotropins are hormones in mammals that cue development of reproductive organs to maturity (Casarini and Simoni 2021; Howard 2021) and the different phases of the estrus cycle (Uenoyama et al. 2021). Gonadotropins are composed of two subunits: a 90-100 amino acid alpha subunit that is identical for all gonadotropins for a species, and a 105-150 amino acid beta subunit that are unique to each gonadotropin but exhibit large similarities in order to interact with alpha subunits (Cahoreau et al 2015). Follicle-stimulating hormone (FSH) and Luteinizing hormone (LH) are released from the anterior pituitary gland (Howard 2021).

Evidence collection:
This Key Event Relationship was part of an Environmental Protection Agency effort to develop AOPs that establish scientifically supported causal linkages between alternative endpoints measured using new approach methodologies (NAMs) and guideline apical endpoints measured in Tier 1 and Tier 2 test guidelines (U.S. EPA, 2025) employed by the Endocrine Disruptor Screening Program (EDSP). A series of key events that represent significant, measurable, milestones connecting molecular initiation to apical endpoints indicative of adversity were identified based on scientific review articles and empirical studies. Additionally, scientific evidence supporting the causal relationships between each pair of key events was assembled and evaluated. The present effort focused primarily on empirical studies with laboratory rodents and other mammals.
Cited empirical studies are focused on decreased, GnRH pulsatility/release and resulting decreased gonadotropins in laboratory mammals, in support of development of AOP 609.
Authors of KER 3832 did a further evaluation of published peer-reviewed literature to provide additional evidence in support of the key event relationship. The literature used to support this KER began with the test guidelines and followed to primary, secondary, and/or tertiary works concerning the relevant underlying biology. In addition, search engines were used to target journal articles with terms ‘Gonadotropin-releasing hormone’, ‘Gonadotropin’, ‘Luteinizing hormone’, and ‘Follicle-stimulating hormone.’
Following initial human effort in AOP development, artificial Intelligence (AI)-assisted literature search and synthesis, using EPA-AI GPT5, was used to identify additional literature, and draft Uncertainties and Inconsistencies content of this KER page. Additionally, EPA-AI GPT5 was also used to check for additional text improvement in other sections. All content generated through this process were reviewed and verified by the KER author against literature sources, prior to inclusion.

Biological plausibility:
Decreased GnRH pulsatility/release and resulting decreased gonadotropins have been studied in laboratory mammals by toxicants known to increase estrogen receptor activation (Feng et al. 2015; Cao et al. 2018; Wang et al. 2018; Tang et al. 2020; Yin et al. 2021). Ovariectomized animals have been used to show the role of hormones in reproductive development and the estrus cycle, with hormone replacement restoring normal function (Clarkson et al. 2008; Feng et al. 2015; Dubois et al 2015). GnRH binds to GnRH receptors on the surface of pituitary gonadotroph cells, triggering gonadotropin production by G-protein, phospholipase C activation, and mitogen-activated protein kinase (MAPK) pathway activation. Fast GnRH pulse secretion cues LH production, and slow GnRH pulse secretion cues FSH production.

Empirical evidence:
Species | Duration | Dose | Decreased GnRH? | Decreased Gonadotropins? | Summary | Citation
Mice (Mus musculus) | 4 months | 0.1 mg/kg/bw/d PFOS. | yes | yes | Female mice exposed to PFOS had statistically significant decreased GnRH mRNA and GnRH hormone leading to statistically significant decreased FSH and LH hormone during proestrus. | Feng et al. (2015)
Mice (Mus musculus) | 50 days | 1,10,100 mg/kg/day Triclosan. | yes | yes | Female mice exposed to 10, 100 mg/kg/day Triclosan had statistically significant decreased GnRH mRNA leading to statistically significant decreased FSH and LH hormone. | Cao et al. (2018)
Mice (Mus musculus) | 30 days | 10 mg/kg PFOS. | yes | yes | Female mice exposed to PFOS had statistically significant decreased GnRH hormone leading to statistically significant decreased LH hormone. | Wang et al. (2018)
Mice (Mus musculus) | 60 days | 50 ug/kg/bw BPA | yes | yes | Female mice exposed to BPA had statistically significant decreased GnRH hormone leading to statistically significant decreased FSH and LH hormone. | Tang et al. (2020)
Mice (Mus musculus) | 42 days | 5 mg/kg/d PFHxS | yes | yes | Female mice exposed to BPA had statistically significant decreased GnRH mRNA leading to statistically decreased FSH and LH hormone. | Yin et al. (2021)

Uncertainties and inconsistencies:
- Different response of Follicle-stimulating hormone (FSH) and Luteinizing hormone (LH).
- Luteinizing hormone (LH) and Follicle-stimulating hormone (FSH) respond differently to stimulation by Gonadotropin-releasing hormone (GnRH), with slow pulses favoring FSH production and fast pulses favoring LH production in mammals (Howard et al. 2021), which should be considered when monitoring hormone levels.
- Taxonomic differences.
- The hypothalamus- pituitary-gonadal (HPG) axis and regulation of LH, FSH, and GnRH vary considerably among different taxonomic groups, with mammals most studied (Hollander-Cohen et al. 2021). Care should be taken when considering a species of interest, and in extrapolating results from one experimental system to other taxonomic groups.

Taxonomic applicability:
Life Stage: Applies to adults, reproductively mature and juveniles.
Sex: Applies to both males and females.
Taxonomic: Primarily studied in humans and laboratory rodents. Plausible for most mammals due to conserved hormone pathways regulating hypothalamus-pituitary-gonadal axis processes. GnRH and gonadotropins widespread among vertebrates, including fish, amphibians, reptiles, birds, and mammals (Duan and Allard 2020; Hollander-Cohen et al. 2021).

References:
Cao XY, Hua X, Xiong JW, Zhu WT, Zhang J, Chen L. 2018. Impact of Triclosan on Female Reproduction through Reducing Thyroid Hormones to Suppress Hypothalamic Kisspeptin Neurons in Mice. Frontiers in Molecular Neuroscience 11(6).
Casarini, L. and Simoni M. 2021. Recent advances in understanding gonadotropin signaling. Faculty Reviews 10: 41.
Cahoreau C, Klett D, Combarnous Y. 2015. Structure-function relationships of glycoprotein hormones and their subunits' ancestors. Frontiers in Endocrinology 6: 26.
Clarkson J, d'Anglemont de Tassigny X, Moreno AS, Colledge WH, Herbison AE. 2008. Kisspeptin-GPR54 signaling is essential for preovulatory gonadotropin-releasing hormone neuron activation and the luteinizing hormone surge. The Journal of Neuroscience 2008 28(35): 8691-8697.
Duan C, Allard J. 2020. Gonadotropin-releasing hormone neuron development in vertebrates. General and Comparative Endocrinology. 292: 113465.
Dubois SL, Acosta-Martínez M, DeJoseph MR, Wolfe A, Radovick S, Boehm U, Urban JH, Levine JE. 2015. Positive, but not negative feedback actions of estradiol in adult female mice require estrogen receptor α in kisspeptin neurons. Endocrinology 156(3): 1111-1120.
Feng X, Wang X, Cao X, Xia Y, Zhou R, Chen L. 2015. Chronic Exposure of Female Mice to an Environmental Level of Perfluorooctane Sulfonate Suppresses Estrogen Synthesis Through Reduced Histone H3K14 Acetylation of the StAR Promoter Leading to Deficits in Follicular Development and Ovulation. Toxicological Sciences 148(2): 368-379.
Hollander-Cohen L, Golan M, Levavi-Sivan B. 2021. Differential Regulation of Gonadotropins as Revealed by Transcriptomes of Distinct LH and FSH Cells of Fish Pituitary. International Journal of Molecular Sciences 22(12): 6478.
Howard, S.R. 2021. Interpretation of reproductive hormones before, during and after the pubertal transition—identifying health and disordered puberty. Clinical Endocrinolology 95: 702-715.
Hassanein, E.M., Szelényi, Z., Szenci, O. 2024. Gonadotropin-Releasing Hormone (GnRH) and Its Agonists in Bovine Reproduction I: Structure, Biosynthesis, Physiological Effects, and Its Role in Estrous Synchronization. Animals 14: 1473.
Tang C, Zhang J, Liu P, Zhou Y, Hu Q, Zhong Y, Wang X, Chen L. 2020. Chronic exposure to low dose of bisphenol A causes follicular atresia by inhibiting kisspeptin neurons in anteroventral periventricular nucleus in female mice. Neurotoxicology 79: 164-176.
Uenoyama, Y., Inoue, N., Nakamura, S., and Tsukamura, H. 2021. Kisspeptin Neurons and Estrogen–Estrogen Receptor α Signaling: Unraveling the Mystery of Steroid Feedback System Regulating Mammalian Reproduction. International Journal of Molecular Sciences 22(17): 9229.
U.S. Environmental Protection Agency. 2025. EDSP Test Guidelines and Guidance Document. https://www.epa.gov/test-guidelines-pesticides-and-toxic-substances/edsp-test-guidelines-and-guidance-document (retrieved 25 July 2025).
Wang X, Bai Y, Tang C, Cao X, Chang F, Chen L. 2018. Impact of Perfluorooctane Sulfonate on Reproductive Ability of Female Mice through Suppression of Estrogen Receptor α-Activated Kisspeptin Neurons. Toxicological Sciences 165(2): 475-486.
Yin X, Di T, Cao X, Liu Z, Xie J, Zhang S. 2021. Chronic exposure to perfluorohexane sulfonate leads to a reproduction deficit by suppressing hypothalamic kisspeptin expression in mice. Journal of Ovarian Research 14(1): 141.
Italics indicate edits from John Frisch October 2025. A full list of updates can be found in the Change Log on the View History page.